DUMP biosynthesis in Burkholderia orbicola (strain AU 1054)

Class: Pyrimidine metabolism

Sub-pathway: dUMP from dCTP (dUTP route)
Step 1 of 2: dCTP deaminase, gene dcd (Bcen_1822), UniProt Q1BUI0, EC 3.5.4.13
  dCTP + H2O + H(+) = dUTP + NH4(+) [RHEA:22680]
  Evidence for the pathway: by sequence model
Step 2 of 2: Deoxyuridine 5'-triphosphate nucleotidohydrolase, gene dut (Bcen_1904), UniProt Q1BU98, EC 3.6.1.23
  dUTP + H2O = dUMP + diphosphate + H(+) [RHEA:10248]
  Cofactors: Mg(2+)
  Function: This enzyme is involved in nucleotide metabolism: it produces dUMP, the immediate precursor of thymidine nucleotides and it decreases the intracellular concentration of dUTP so that uracil cannot be incorporated into DNA.
  Evidence for the pathway: by sequence model
